Short transient receptor potential channel complex,TRPC1-TRPC4 variant
Organism: Homo sapiens
Complex Portal accession: CPX-25762

Non-selective, multimeric cation channel permeable by Na+ and Ca2+. Activators and modulators of channel activity may include endogenous and dietary lipids and metal ions such as Zn2+. Appear to play a role in a wide range of cellular processes that require calcium signaling.

Properties: Each protein in the tetrameric receptor complex contains six transmembrane (TM) helices. Following the S6 helix, a TRP helix or so-called TRP box runs parallel to the membrane surface and is believed to play an important role in gating of TRP channels. The cytoplasmic C-terminal of each chain contains a TRP helix (TRP box) which runs parallel to the membrane surface and may play a role in TRP channel gating. In all TRPC1-containing heteromers, TRPC1 subunits significantly decreased calcium permeation.

Gene Ontology: regulation of cytosolic calcium ion concentration (GO:0051480); calcium ion transmembrane transport (GO:0070588); calcium channel activity (GO:0005262); cation channel complex (GO:0034703)

Components:
TRPC1 (Short transient receptor potential channel 1, UniProt P48995)
TRPC4 (Short transient receptor potential channel 4, UniProt Q9UBN4)

Reactome: R-HSA-622385
PDB structures: 8WPL, 8WPM
EMDB maps: EMD-37718
Evidence: physical interaction evidence used in manual assertion (ECO:0000353); emdb:EMD-37719
References: PMID 32004513, PMID 38273937, PMID 22157757